Left side:
- N-(tridecanoyl)-L-tyrosine [N-(tridecanoyl)-L-tyrosine(1-)]: CHEBI:747645; formula C22H34NO4, charge -1
- O2 [dioxygen]: CHEBI:15379; formula O2, charge 0; SMILES O=O
Right side:
- (2E)-N-(tridecanoyl)-2-dehydrotyrosine [(2E)-N-(tridecanoyl)-2-dehydrotyrosine(1-)]: CHEBI:747712; formula C22H32NO4, charge -1
- H2O2 [hydrogen peroxide]: CHEBI:16240; formula H2O2, charge 0; SMILES OO
Status: approved, chemically balanced.

Literature: PMID:37328106

These participants make up RHEA:88479: N-(tridecanoyl)-L-tyrosine + O2 = (2E)-N-(tridecanoyl)-2-dehydrotyrosine + H2O2
Specific form of: an N-(fatty acyl)-L-tyrosine + O2 = a (2E)-N-acyl-2-dehydrotyrosine + H2O2 (RHEA:88247)
